Organism: Salmonella paratyphi B (strain ATCC BAA-1250 / SPB7)

Sub-pathway: 4-aminobutanal from putrescine (transaminase route)
Step 1 of 1: Putrescine aminotransferase, gene patA (SPAB_04016), UniProt A9N5Z8, EC 2.6.1.82, 2.6.1.29
  an alkane-alpha,omega-diamine + 2-oxoglutarate => an omega-aminoaldehyde + L-glutamate [RHEA:18217]
  putrescine + 2-oxoglutarate => 1-pyrroline + L-glutamate + H2O [RHEA:12268]
  cadaverine + 2-oxoglutarate => 5-aminopentanal + L-glutamate [RHEA:61624]
  Cofactors: pyridoxal 5'-phosphate
  Evidence for the pathway: by sequence model

Sub-pathway: 4-aminobutanoate from 4-aminobutanal
Step 1 of 1: Gamma-aminobutyraldehyde dehydrogenase, gene patD (SPAB_01688), UniProt A9MYQ4, EC 1.2.1.19, 1.2.1.-
  4-aminobutanal + NAD(+) + H2O => 4-aminobutanoate + NADH + 2 H(+) [RHEA:19105]
  5-aminopentanal + NAD(+) + H2O => 5-aminopentanoate + NADH + 2 H(+) [RHEA:61632]
  Evidence for the pathway: by sequence model

Pathway: putrescine degradation (amine and polyamine degradation) in Salmonella paratyphi B (strain ATCC BAA-1250 / SPB7).
